Organism: Mus musculus

Ligands in cell-cell communication lists:
- Anxa1 (Annexin A1): listed by CellChatDB v2; ANNEXIN signalling; secreted signaling; PMID 33082511
- LXA4 (made or released through Alox12): listed by CellChatDB v2; LXA4 signalling; non-protein signaling; PMID 33082511
- LXA4 (made or released through Alox5+Alox5ap+Ltc4s): listed by CellChatDB v2; LXA4 signalling; non-protein signaling; PMID 33082511

Receptor: Fpr-rs7
Protein name: Formyl peptide receptor-related sequence 7